Possible Homo sapiens genes, matched automatically to the figure's text: FPR3, CDC7, SIX5, UBR1

Caption: E3 ligase Psh1 and parallel degradation pathways regulating Cse4 levels. (A) Domain architecture of Psh1 and its post-translational modifications. Enzymes known to mediate these modifications in vitro or in vivo are indicated. (B) Model for the deposition of endogenous or overexpressed unbound Cse4 at centromeres and its misincorporation at non-centromeric regions. Multiple parallel pathways, defined by specific Cse4 post-translational modifications and the involved enzymes, target Cse4 for ubiquitination and subsequent proteasomal degradation. For simplicity, single Cse4–H4 dimers are depicted
Paper: Keeping it centered: decoding the activities that regulate yeast histone H3 variant Cse4 and confine it to centromeres. Martina Greco, et al. Front Cell Dev Biol. 2026 Apr 01;14(NA). PMC13079627, F4
Pathway figure: E3 ligase Psh1 and parallel degradation pathways regulating Cse4 levels
